Relations of Homo sapiens HDAC10 in NCI Pathway Interaction Database, through Pathway Commons
These relations were computed from reaction records, so a cited paper may support only one of the underlying steps.

HDAC10 changes the state of H2AC20 [PMID 8843877, 9139820, 9150135, 9150137, 9651585, 9790534 and 51 more]; H2BC21 [PMID 8843877, 9139820, 9150135, 9150137, 9651585, 9790534 and 51 more]; H3C13 [PMID 8843877, 9139820, 9150135, 9150137, 9651585, 9790534 and 51 more]; H3C14 [PMID 8843877, 9139820, 9150135, 9150137, 9651585, 9790534 and 51 more]; H3C15 [PMID 8843877, 9139820, 9150135, 9150137, 9651585, 9790534 and 51 more]; H4C1 [PMID 8843877, 9139820, 9150135, 9150137, 9651585, 9790534 and 51 more]; H4C11 [PMID 8843877, 9139820, 9150135, 9150137, 9651585, 9790534 and 51 more]; H4C12 [PMID 8843877, 9139820, 9150135, 9150137, 9651585, 9790534 and 51 more]; H4C13 [PMID 8843877, 9139820, 9150135, 9150137, 9651585, 9790534 and 51 more]; H4C14 [PMID 8843877, 9139820, 9150135, 9150137, 9651585, 9790534 and 51 more]; H4C15 [PMID 8843877, 9139820, 9150135, 9150137, 9651585, 9790534 and 51 more]; H4C16 [PMID 8843877, 9139820, 9150135, 9150137, 9651585, 9790534 and 51 more]; H4C2 [PMID 8843877, 9139820, 9150135, 9150137, 9651585, 9790534 and 51 more]; H4C3 [PMID 8843877, 9139820, 9150135, 9150137, 9651585, 9790534 and 51 more]; H4C4 [PMID 8843877, 9139820, 9150135, 9150137, 9651585, 9790534 and 51 more]; H4C5 [PMID 8843877, 9139820, 9150135, 9150137, 9651585, 9790534 and 51 more]; H4C6 [PMID 8843877, 9139820, 9150135, 9150137, 9651585, 9790534 and 51 more]; H4C8 [PMID 8843877, 9139820, 9150135, 9150137, 9651585, 9790534 and 51 more]; H4C9 [PMID 8843877, 9139820, 9150135, 9150137, 9651585, 9790534 and 51 more].